RHEA:25488: (-)-alpha-pinene synthase

Enzyme classification: EC 4.2.3.119, (-)-alpha-pinene synthase
Equation: (2E)-geranyl diphosphate = (1S,5S)-alpha-pinene + diphosphate
Left side:
- (2E)-geranyl diphosphate [geranyl diphosphate(3−)]: CHEBI:58057; formula C10H17O7P2, charge -3; SMILES CC(C)=CCC/C(C)=C/COP(=O)([O-])OP(=O)([O-])[O-]
Right side:
- (1S,5S)-alpha-pinene [(−)-α-pinene]: CHEBI:28660; formula C10H16, charge 0; SMILES CC1=CC[C@H]2C[C@@H]1C2(C)C
- diphosphate [diphosphate(3−)]: CHEBI:33019; formula HO7P2, charge -3; SMILES O=P([O-])([O-])OP(=O)([O-])O
Reaction SMILES (left to right): CC(C)=CCC/C(C)=C/COP(=O)([O-])OP(=O)([O-])[O-]>>CC1=CC[C@H]2C[C@@H]1C2(C)C.O=P([O-])([O-])OP(=O)([O-])O
Status: approved, chemically balanced.
Gene Ontology function: GO:0050550 pinene synthase activity
Cross-references: MetaCyc RXN-5106; KEGG R05765
Specific form of: (2E)-geranyl diphosphate = alpha-pinene + diphosphate (RHEA:25662)

Enzymes curated in Swiss-Prot (15 proteins, 7 organisms):
- Abies grandis (Grand fir) (Pinus grandis): ag3, Pinene synthase, chloroplastic (O24475; experimental; PMID:9268308); ag11, Limonene/alpha-pinene synthase, chloroplastic (Q9M7C9; experimental; PMID:10441373)
- Fragaria vesca (Woodland strawberry) (Potentilla vesca): (-)-alpha-pinene synthase (O23945; experimental; PMID:15522848)
- Picea glauca (White spruce) (Pinus glauca): TPS-Pin-1, (-)-alpha-pinene synthase 1, chloroplastic (F2XF95; experimental; PMID:21385377); TPS-Pin-2, (-)-alpha-pinene synthase 2, chloroplastic (F2XF96; experimental; PMID:21385377)
- Picea sitchensis (Sitka spruce) (Pinus sitchensis): TPS-Pin, (-)-alpha-pinene synthase 1, chloroplastic (F2XFA8; experimental; PMID:21385377); (-)-alpha-pinene synthase 2, chloroplastic (Q6XDB5; experimental; PMID:12970502)
- Pinus banksiana (Jack pine) (Pinus divaricata): TPS-(-)Bpin1, (-)-beta-pinene synthase 1, chloroplastic (R9QMR0; physiological direction left-to-right; experimental; PMID:23679205); TPS-(-)A/Bpin1, (-)-alpha-pinene synthase 1, chloroplastic (R9QMW1; physiological direction left-to-right; experimental; PMID:23679205); TPS-(-)Bpin2, (-)-beta-pinene synthase 2, chloroplastic (R9QMW5; physiological direction left-to-right; experimental; PMID:23679205); TPS-(-)Apin1, (-)-alpha pinene synthase 1, chloroplastic (R9QMY9; physiological direction left-to-right; experimental; PMID:23679205)
- Pinus contorta (Shore pine) (Lodgepole pine): TPS-(-)Bpin1, (-)-beta-pinene synthase 1, chloroplastic (R9QMQ9; physiological direction left-to-right; experimental; PMID:23679205); TPS-(-)Apin1, (-)-alpha pinene synthase 1, chloroplastic (R9QMR3; physiological direction left-to-right; experimental; PMID:23679205); TPS-(-)camp/(+)Apin1, (-)-camphene synthase, chloroplastic (R9QMY8; physiological direction left-to-right; experimental; PMID:23679205)
- Pinus taeda (Loblolly pine): PT1, (-)-alpha-pinene synthase, chloroplastic (Q84KL6; experimental; PMID:12623076)

Literature: PMID:21385377, PMID:12970502, PMID:15978541, PMID:12623076, PMID:15522848, PMID:9268308, PMID:10441373, PMID:15921711
